# CXCR5-GPR183 complex

Organism: Homo sapiens
Source: CORUM
Cell line: HEK293T cells
Purification: fluorescent resonance energy transfer
Reference: PMID 22913878

CXCR5 and EBI2 form homo- and heterodimers. EBI2 expression modulated CXCR5 homodimeric complexes. HEK293T cells expressing CXCR5/EBI2 and primary activated murine B cells both down-modulated CXCR5-mediated responses, such as Ca(2+) flux, cell migration, and MAPK activation; this modulation did not occur when primary B cells were obtained from EBI2-/- mice. The mechanism involves a reduction in binding affinity of the ligand (CXCL13) for CXCR5 and in the efficacy of G-protein activation in CXCR5/EBI2-coexpressing cells. These findings identify CXCR5/EBI2 heterodimers as functional units that contribute to the plasticity of CXCL13-mediated B-cell responses (PMID: 22913878).

Subunits (2):
- CXCR5 (C-X-C motif chemokine receptor 5): C-X-C chemokine receptor type 5
- GPR183 (G protein-coupled receptor 183): G-protein coupled receptor 183

Synonyms: CXCR5-EBI2 complex
Functions: G protein-coupled receptor signaling pathway; cell migration; chemokine-mediated signaling pathway
